Automatic matches of the figure's words to Homo sapiens gene names (unchecked): RHOA, RAC2, RAE1, TEC, RHOH, THY1, JAM3, TOB2, JAM2, RAC1, CD99

Caption: Biological pathway of Leukocyte Transendothelial Migration ().
Paper: An enhanced topologically significant directed random walk in cancer classification using gene expression datasets. Choon Sen Seah, et al. Saudi J Biol Sci. 2017 Dec;24(8):1828-1841. PMC5851940, F1
Pathway figure: Biological pathway of Leukocyte Transendothelial Migration ()
